1,8-dinitropyrene
Mus musculus, Comparative Toxicogenomics Database, MeSH C033310

1,8-dinitropyrene results in increased expression of protein:
- Bid, Cyp1a1 (PMID 17240030)

1,8-dinitropyrene results in increased phosphorylation of protein:
- Trp53 (PMID 17240030)

Interactions in context:
- 1,8-dinitropyrene results in increased phosphorylation of and results in increased activity of AKT1 protein (PMID 17240030)

Effects on cell and tissue processes:
- 1,8-dinitropyrene results in increased DNA modification, in Hepatocytes, Cells, Cultured (PMID 30714215)
